Crh (MGI:MGI:88496)
Organism: Mus musculus
Type: Gene Ontology causal activity model

Annotated activities:
- Crh acts causally upstream of or within adrenal gland development [mutant phenotype: PMID 10861000]
- Crh acts causally upstream of or within glucocorticoid biosynthetic process [mutant phenotype: PMID 10861000]
- Crh acts causally upstream of or within lung development [mutant phenotype: PMID 10861000]
- Crh acts causally upstream of or within locomotory exploration behavior [genetic interaction: PMID 17908177]
- Crh acts causally upstream of or within inflammatory response [mutant phenotype: PMID 15159534]
Other statements:
- Crh (located in neuronal cell body (part of Barrington's nucleus)) [direct assay: PMID 32094113]